Sult1e1 (MGI:MGI:98431)
GO-CAM causal activity model. Organism: Mus musculus.

Annotated activities:
- Sult1e1 acts causally upstream of or within sulfation [PMID 19548878]
- Sult1e1 acts causally upstream of or within estrogen metabolic process [PMID 15685171]
- Sult1e1 acts causally upstream of or within female pregnancy [PMID 15685171]
- Sult1e1 has sulfotransferase activity [PMID 19548878]
Other statements:
- Sult1e1 (located in cytoplasm (part of Leydig cell)) [PMID 9348232]